Causal activity model. Organism: Saccharomyces cerevisiae S288C.

1. structural constituent of cytoskeleton, enabled by TUB3 [mutant phenotype: PMID 10793159]

Gene products: TUB3

Model: enabled by TUB3 Scer